Organism: Rattus norvegicus
Source: PhosphoSitePlus regulatory sites

Modified sites with a known effect (6):
- S833 phosphorylation: FIWSTRRsAESEEVS | function: activity, induced | note: GluR KA2 mediated potentiation of heteromeric KARs | PMID 23066089
- S836 phosphorylation: STRRSAEsEEVSVCQ | function: activity, induced | note: GluR KA2 mediated potentiation of heteromeric KARs | PMID 23066089
- S840 phosphorylation: SAESEEVsVCQEMLQ | function: activity, induced | note: GluR KA2 mediated potentiation of heteromeric KARs | PMID 23066089
- S859 phosphorylation: AVSCRKTsRSRRRRR | function: molecular association, regulation | protein binding: PSD-95 (disrupted) | note: necessary for KAR-LTD; increases expression of KARs at the plasma membrane;  reduced at dendritic spines;  increases lateral mobility of KARs | PMID 23288040
- S892 phosphorylation: LSNGKLYsAGAGGDA | function: molecular association, regulation | protein binding: PSD-95 (disrupted) | note: necessary for KAR-LTD; increases expression of KARs at the plasma membrane;  reduced at dendritic spines;  increases lateral mobility of KARs | PMID 23288040
- T976 phosphorylation: PTGPRELtEHE____ | function: molecular association, regulation | protein binding: PSD-95 (disrupted) | note: necessary for KAR-LTD; increases expression of KARs at the plasma membrane;  reduced at dendritic spines;  increases lateral mobility of KARs | PMID 23288040

Protein: Grik5 (glutamate ionotropic receptor kainate type subunit 5)
Protein type: Channel, ligand-gated; Membrane protein, integral; Membrane protein, multi-pass
UniProt: Q63273
